Methoxyflurane Drug Metabolism (SMP0130628, PW132296)

Organism: Homo sapiens
Category: Metabolite Pathway / Metabolic

Summary
Methoxyflurane is a drug that is not metabolized by the human body as determined by current research and biotransformer analysis. Methoxyflurane passes through the liver and is then excreted from the body mainly through the kidney.

Proteins
Solute carrier organic anion transporter family member 1B1 (SLCO1B1, Q9Y6L6)

Compounds and other labels in the diagram
Liver; Methoxyflurane

References
PMID 29126136, PMID 10358072, PMID 10601278, PMID 10644574